Curated chemical-gene interactions, Comparative Toxicogenomics Database
Organism: Mus musculus

The compound analog results in increased expression of mRNA:
- Bax (PMID 32068067)

The compound results in increased expression of mRNA:
- Bax (PMID 32068067)

The compound analog results in decreased expression of mRNA:
- Bcl2 (PMID 32068067)

The compound results in decreased expression of mRNA:
- Bcl2 (PMID 32068067)

The compound analog results in increased cleavage of protein:
- Casp3 (PMID 32068067)

The compound results in increased cleavage of protein:
- Casp3 (PMID 32068067)

Interactions in context:
- the compound inhibits the reaction [Streptozocin results in decreased expression of INS1 protein] (PMID 26343954)
- the compound analog results in decreased expression of and results in increased cleavage of PARP1 protein (PMID 32068067)
- the compound results in decreased expression of and results in increased cleavage of PARP1 protein (PMID 32068067)
- [the compound co-treated with Rotenone] results in increased expression of PPARGC1A protein (PMID 32860006)
- [Rotenone co-treated with the compound] results in increased phosphorylation of PRKAA1 protein (PMID 32860006)
- the compound inhibits the reaction [Rotenone results in decreased expression of TFAM mRNA] (PMID 32860006)
- the compound inhibits the reaction [Rotenone results in decreased expression of TH protein] (PMID 32860006)

Effects on cell and tissue processes:
- the compound analog results in increased apoptotic process, in Embryo, Mammalian, Cerebral Cortex, Neurons, Cells, Cultured (PMID 32068067)
- the compound results in increased apoptotic process, in Embryo, Mammalian, Cerebral Cortex, Neurons, Cells, Cultured (PMID 32068067)
- the compound affects ATP metabolic process, in Embryo, Mammalian, Cerebral Cortex, Neurons, Cells, Cultured, Intracellular Space (PMID 32068067)
- [the compound affects ATP metabolic process] which results in decreased abundance of Adenosine Triphosphate, in Embryo, Mammalian, Cerebral Cortex, Neurons, Cells, Cultured, Intracellular Space (PMID 32068067)
- the compound analog affects ATP metabolic process, in Embryo, Mammalian, Cerebral Cortex, Neurons, Cells, Cultured, Intracellular Space (PMID 32068067)
- [the compound analog affects ATP metabolic process] which results in decreased abundance of Adenosine Triphosphate, in Embryo, Mammalian, Cerebral Cortex, Neurons, Cells, Cultured, Intracellular Space (PMID 32068067)
- the compound analog results in decreased cellular metabolic process, in Embryo, Mammalian, Cerebral Cortex, Neurons, Cells, Cultured (PMID 32068067)
- [the compound analog results in decreased cellular metabolic process] which results in increased lactate dehydrogenase activity, in Embryo, Mammalian, Cerebral Cortex, Neurons, Cells, Cultured, Extracellular Fluid (PMID 32068067)
- the compound results in decreased cellular metabolic process, in Embryo, Mammalian, Cerebral Cortex, Neurons, Cells, Cultured (PMID 32068067)
- [the compound results in decreased cellular metabolic process] which results in increased lactate dehydrogenase activity, in Embryo, Mammalian, Cerebral Cortex, Neurons, Cells, Cultured, Extracellular Fluid (PMID 32068067)
- the compound analog results in increased lactate dehydrogenase activity, in Embryo, Mammalian, Cerebral Cortex, Neurons, Cells, Cultured, Extracellular Fluid (PMID 32068067)
- the compound results in increased lactate dehydrogenase activity, in Embryo, Mammalian, Cerebral Cortex, Neurons, Cells, Cultured, Extracellular Fluid (PMID 32068067)
- the compound inhibits the reaction [Streptozocin results in increased lipid catabolic process] (PMID 26343954)
- the compound inhibits the reaction [Rotenone results in decreased mitochondrial proliferation], in Mesencephalon, Neurons (PMID 32860006)
- the compound inhibits the reaction [Rotenone results in increased negative regulation of locomotion involved in locomotory behavior], in Brain (PMID 32860006)
- the compound analog results in decreased neuron projection, in Embryo, Mammalian, Cerebral Cortex, Neurons, Cells, Cultured (PMID 32068067)
- the compound results in decreased neuron projection, in Embryo, Mammalian, Cerebral Cortex, Neurons, Cells, Cultured (PMID 32068067)
- the compound affects regulation of mitochondrial membrane potential, in Embryo, Mammalian, Cerebral Cortex, Neurons, Cells, Cultured, Mitochondria (PMID 32068067)
- the compound analog affects regulation of mitochondrial membrane potential, in Embryo, Mammalian, Cerebral Cortex, Neurons, Cells, Cultured, Mitochondria (PMID 32068067)
- the compound inhibits the reaction [Streptozocin results in increased triglyceride biosynthetic process] (PMID 26343954)

Compound: PQQ Cofactor (MeSH D045542)
